Induced parturition leads to Decreased, Reproductive Success
Key event relationship 1323, AOP-Wiki
Upstream event: Induced parturition
Downstream event: Decreased, Reproductive Success

Part of:
- 5-hydroxytryptamine transporter inhibition leading to decreased reproductive success and population decline (AOP 203)